Organism: Homo sapiens

Ligands in cell-cell communication lists:
1. ADCYAP1 (Pituitary adenylate cyclase-activating polypeptide): listed by Baccin 2019 (via LIANA), CellCall (via LIANA), CellChatDB (via LIANA), CellChatDB v2, CellPhoneDB (via LIANA), CellPhoneDB v5, CellTalkDB, Cellinker (via LIANA), ConnectomeDB2025, EMBRACE (via LIANA), Guide to Pharmacology (via LIANA), HPMR (via LIANA), ICELLNET v2, LIANA consensus, LRdb, NeuronChatDB, NicheNet v1, NicheNet v2, OmniPath ligrecextra, Pavlicev 2017, Qiao 2014, Ramilowski 2015, connectomeDB2020, iTALK; PACAP signalling; secreted signaling; Signaling by Pituitary adenylate; ligand-receptor; Adhesion GPCR; Neuropeptide; secreted ligand; literature supported; stimulation; PMID 21350482, 10100920, 8703026, 10583729, 16930633, 11931347, 8253796, 12429744, 8146174, 17470806, 36385145, 12488235, 32157248, 32004469, 32047270
2. VIP (VIP peptides): listed by Baccin 2019 (via LIANA), CellCall (via LIANA), CellPhoneDB v5, CellTalkDB, Cellinker (via LIANA), ConnectomeDB2025, EMBRACE (via LIANA), Guide to Pharmacology (via LIANA), LIANA consensus, LRdb, NicheNet v1, NicheNet v2, OmniPath ligrecextra, Pavlicev 2017, Ramilowski 2015, connectomeDB2020, iTALK; Signaling by Vasoactive Intestinal Peptide; ligand-receptor; secreted ligand; literature supported; stimulation; PMID 10583729, 16930633, 11931347, 8146174, 12488235
3. CGA (Glycoprotein hormones alpha chain): listed by CellCall (via LIANA), CellTalkDB, LIANA consensus, LRdb, NicheNet v1, NicheNet v2, OmniPath ligrecextra; predicted; stimulation; PMID 32196115
4. FSHB (Follitropin subunit beta): listed by CellCall (via LIANA), CellTalkDB, LIANA consensus, LRdb, NicheNet v1, NicheNet v2, OmniPath ligrecextra; predicted; PMID 32196115
5. TSHB (Thyrotropin subunit beta): listed by CellCall (via LIANA), CellTalkDB, LIANA consensus, LRdb, NicheNet v1, NicheNet v2, OmniPath ligrecextra; predicted; PMID 32196115
6. ADM2 (Protein ADM2): listed by CellTalkDB, LIANA consensus, LRdb, NicheNet v1, NicheNet v2, OmniPath ligrecextra; predicted; PMID 32196115
7. CALM1 (Calmodulin-1): listed by CellTalkDB, LIANA consensus, LRdb, NicheNet v1, OmniPath ligrecextra, iTALK; predicted; PMID 20172594, 15670850
8. GCG (Pro-glucagon): listed by CellCall (via LIANA), CellTalkDB, LIANA consensus, LRdb, NicheNet v1, OmniPath ligrecextra; predicted; stimulation; PMID 32196115
9. GHRH (Somatoliberin): listed by CellTalkDB, LIANA consensus, LRdb, NicheNet v1, NicheNet v2, OmniPath ligrecextra; predicted; PMID 32196115
10. GIP (Gastric inhibitory polypeptide): listed by CellCall (via LIANA), CellTalkDB, LIANA consensus, LRdb, NicheNet v1, OmniPath ligrecextra; predicted; stimulation; PMID 32196115
11. INSL3 (Insulin-like 3): listed by CellTalkDB, LIANA consensus, LRdb, NicheNet v1, NicheNet v2, OmniPath ligrecextra; predicted; PMID 32196115
12. LHB (Lutropin subunit beta): listed by CellTalkDB, LIANA consensus, LRdb, NicheNet v1, NicheNet v2, OmniPath ligrecextra; predicted; PMID 32196115
13. NPS (Neuropeptide S): listed by CellTalkDB, LIANA consensus, LRdb, NicheNet v1, NicheNet v2, OmniPath ligrecextra; predicted; PMID 32196115
14. POMC (Pro-opiomelanocortin): listed by CellCall (via LIANA), CellTalkDB, LIANA consensus, LRdb, NicheNet v1, OmniPath ligrecextra; predicted; stimulation; PMID 32196115
15. PTH (Parathyroid hormone): listed by CellTalkDB, LIANA consensus, LRdb, NicheNet v1, NicheNet v2, OmniPath ligrecextra; predicted; PMID 32196115
16. PTH2 (Tuberoinfundibular peptide of 39 residues): listed by CellTalkDB, LIANA consensus, LRdb, NicheNet v1, NicheNet v2, OmniPath ligrecextra; predicted; PMID 32196115
17. PTHLH (Parathyroid hormone-related protein): listed by CellTalkDB, LIANA consensus, LRdb, NicheNet v1, NicheNet v2, OmniPath ligrecextra; predicted; PMID 32196115
18. SCT (Secretin): listed by CellTalkDB, LIANA consensus, LRdb, NicheNet v1, NicheNet v2, OmniPath ligrecextra; PMID 32196115
19. ADM (Pro-adrenomedullin): listed by CellTalkDB, LIANA consensus, LRdb, NicheNet v1, OmniPath ligrecextra; predicted; PMID 32196115
20. AVP (Vasopressin-neurophysin 2-copeptin): listed by CellTalkDB, LIANA consensus, LRdb, NicheNet v1, OmniPath ligrecextra; predicted; PMID 32196115
21. CALCA (Calcitonin gene-related peptide 1): listed by CellTalkDB, LIANA consensus, LRdb, NicheNet v1, OmniPath ligrecextra; predicted; PMID 32196115
22. CALCB (Calcitonin gene-related peptide 2): listed by CellTalkDB, LIANA consensus, LRdb, NicheNet v1, OmniPath ligrecextra; predicted; PMID 32196115
23. CRH (Corticotropin-releasing hormone): listed by CellTalkDB, LIANA consensus, LRdb, NicheNet v1, OmniPath ligrecextra; predicted; stimulation; PMID 32196115
24. IAPP (Islet amyloid polypeptide): listed by CellTalkDB, LIANA consensus, LRdb, NicheNet v1, OmniPath ligrecextra; predicted; PMID 32196115
25. RLN2 (Prorelaxin H2): listed by CellTalkDB, LIANA consensus, LRdb, NicheNet v1, OmniPath ligrecextra; predicted; PMID 32196115
26. RLN3 (Relaxin-3): listed by CellTalkDB, LIANA consensus, LRdb, NicheNet v1, OmniPath ligrecextra; predicted; PMID 32196115
27. RLN1 (Prorelaxin H1): listed by NicheNet v1; predicted

Receptor: ADCYAP1R1
Protein name: Pituitary adenylate cyclase-activating polypeptide type I receptor